Relations of Homo sapiens UBXN6 in Comparative Toxicogenomics Database, through Pathway Commons
This database curates links between chemicals and genes. Its gene-to-gene pairs are inferred by rule, often only because both genes are linked to the same chemical, so the cited papers may not show a direct effect.

UBXN6 has its expression controlled by INS [PMID 28628672].
UBXN6 is affected by 17beta-estradiol [PMID 31614463]; 2-methylcholine [PMID 21179406]; 3-isobutyl-1-methyl-7H-xanthine [PMID 28628672]; 4,4'-sulfonyldiphenol [PMID 28628672, 31601247]; 5-aza-2'-deoxycytidine [PMID 17908484]; CGP 52608 [PMID 28238834]; Selenium [PMID 19244175]; aflatoxin B1 [PMID 30157460]; all-trans-retinoic acid [PMID 33167477]; benzo[a]pyrene diol epoxide I [PMID 19150397]; benzo[e]pyrene [PMID 30157460]; caffeine [PMID 35688186]; dexamethasone [PMID 28628672]; doxorubicin [PMID 29803840]; gallic acid [PMID 34408198]; indometacin [PMID 28628672]; methapyrilene [PMID 30157460]; paracetamol [PMID 26690555, 33387578]; temozolomide [PMID 31758290]; valproic acid [PMID 25979313].
UBXN6 is in a complex with RORA.